Data on one enzyme class from the literature (BRENDA) (part 5 of 28)
Reaction: An aryl dialkyl phosphate + H2O = dialkyl phosphate + an aryl alcohol

Substrates and products (continued):
- demethon-S + H2O -> ?; Flavobacterium sp., Brevundimonas diminuta [Efremenko 2001]
- demeton-S + H2O -> 2-ethylsulfanyl-ethanethiol + diethyl phosphate; Purpureocillium lilacinum, Brevundimonas diminuta, Geobacillus stearothermophilus, Geobacillus stearothermophilus 10 [Liu 2004, Reeves 2008, Hawwa 2009]
- demeton-S + H2O -> 2-ethylsulfanyl-ethanethiol + diethyl phosphate (0.2 mM, 26% degradation over 24 h by whole cells); Rhodococcus erythropolis, Rhodococcus erythropolis AC-1514D [Sirotkina 2014]
- demeton-S + H2O -> 2-ethylsulfanyl-ethanethiol + diethyl phosphate (0.2 mM, 27% degradation over 24 h by whole cells); Rhodococcus ruber, Rhodococcus ruber AC-1513D [Sirotkina 2014]
- demeton-S methyl + H2O -> 2-ethylsulfanyl-ethanethiol + dimethyl phosphate; Flavobacterium sp. [Schofield 2010]
- demeton-S-methyl + H2O -> 2-ethylsulfanyl-ethanethiol + dimethyl phosphate; Flavobacterium sp. [Jeong 2014]
- diazinon + H2O -> ?; Vulcanisaeta moutnovskia [Kallnik 2014]
- diazinon + H2O -> ? (0.2 mM, 24% degradation over 24 h by whole cells); Rhodococcus erythropolis [Sirotkina 2014]
- diazinon + H2O -> ? (0.2 mM, 60% degradation over 24 h by whole cells); Rhodococcus ruber [Sirotkina 2014]
- diazoxon + H2O -> 2-isopropyl-6-methyl-pyrimidin-4-ol + diethyl phosphate; Homo sapiens, Mus musculus [Garces 2008, Richter 2009, Cole 2010]
- diazoxon + H2O -> 2-isopropyl-6-methyl-pyrimidin-4-ol + diethyl phosphate (the homozygote wild type enzyme (QQ phenotype of Q192R) hydrolyzes diaxozon more rapidly than paraoxon); Homo sapiens [van den Berg 2008]
- diazoxon + H2O -> 2-isopropyl-6-methyl-pyrimidin-4-ol + diethyl phosphate (the homozygote wild type enzyme shows highest activity towards diazoxon); Homo sapiens [Kotur-Stevuljevic 2008]
- diazoxon + H2O -> ?; Ovis aries, Homo sapiens [Mackness 1988, Mackness 1991, La Du 2001, Draganov 2005, Park 2006, Stevens 2008]
- diazoxon + H2O -> ? (highest activity with diazoxon); Homo sapiens [Wills 2008]
- diazoxon + H2O => 6-methyl-2-(1-methylethyl)pyrimidin-4-ol + diethyl phosphate; Homo sapiens [Costa 2005a]
- dibutyl 2,2,3,3-tetrafluorobutyl phosphate + H2O -> dibutyl phosphate + ?; Sphingobium sp. TCM1 [Bigley 2019]
- dibutyl 2,2,3,3-tetrafluorobutyl phosphate + H2O -> dibutyl phosphate + ? (low activity); Sphingobium sp. TCM1 [Bigley 2019]
- dibutyl 3,3-difluorobutyl phosphate + H2O -> dibutyl phosphate + ? (low activity); Sphingobium sp. TCM1 [Bigley 2019]
- dibutyl 3,3-difluorobutyl phosphate + H2O -> dibutyl phosphate + ? (very low activity); Sphingobium sp. TCM1 [Bigley 2019]
- dibutyl 4-acetophenyl phosphate + H2O -> dibutyl phosphate + 4-hydroxyacetophenone; Sphingobium sp. TCM1 [Bigley 2019]
- dibutyl 4-nitrophenyl phosphate + H2O -> dibutyl phosphate + 4-nitrophenol; Sphingobium sp. TCM1 [Bigley 2019]
- dibutyl phenyl phosphate + H2O -> dibutyl phosphate + phenol; Sphingobium sp. TCM1 [Bigley 2019]
- dichlorvos + H2O -> 2,2-dichloroethenol + dimethyl hydrogen phosphate; Agrobacterium tumefaciens [Jackson 2014]
- diethyl (3,5,6-trichloropyridin-2-yl) phosphate + H2O -> ? (i.e. chlorpyrifos-oxon); Brevundimonas diminuta [Goldsmith 2016]
- diethyl (3,5,6-trichloropyridin-2-yl) phosphate + H2O -> ? (i.e. chlorpyrifos-oxon or CPO); Homo sapiens [Aggarwal 2016]
- diethyl 2,4,6-trifluorophenyl phosphate + H2O -> diethyl phosphate + 2,4,6-trifluorophenol; Sphingobium sp. TCM1 [Bigley 2019]
- diethyl 2,4-difluorophenyl phosphate + H2O -> diethyl phosphate + 2,4-difluorophenol; Sphingobium sp. TCM1 [Bigley 2019]
- diethyl 2,6-difluoro-4-nitrophenyl phosphate + H2O -> diethyl phosphate + 2,6-difluoro-4-nitrophenol; Sphingobium sp. TCM1 [Bigley 2019]
- diethyl 2-(dimethoxyphosphorylsulfanyl)butanedioate + H2O -> ? (i.e. malaoxon); Brevundimonas diminuta [Goldsmith 2016]
- diethyl 2-fluoro-4-nitrophenyl phosphate + H2O -> diethyl phosphate + 2-fluoro-4-nitrophenol; Sphingobium sp. TCM1 [Bigley 2019]
- diethyl 2-fluorophenyl phosphate + H2O -> diethyl phosphate + 2-fluorophenol; Sphingobium sp. TCM1 [Bigley 2019]
- diethyl 2-oxo-4-(trifluoromethyl)-2H-chromen-7-yl phosphate + H2O -> diethyl phosphate + 7-hydroxy-4-(trifluoromethyl)-2H-1-benzopyran-2-one; Homo sapiens [Blum 2008]
- diethyl 3-fluoro-4-nitrophenyl phosphate + H2O -> diethyl phosphate + 3-fluoro-4-nitrophenol (best substrate); Sphingobium sp. TCM1 [Bigley 2019]
- diethyl 3-fluorophenyl phosphate + H2O -> diethyl phosphate + 4-fluorophenol (high activity); Sphingobium sp. TCM1 [Bigley 2019]
- diethyl 4-acetophenyl phosphate + H2O -> diethyl phosphate + 4-hydroxyacetophenone; Sphingobium sp. TCM1 [Bigley 2019]
- diethyl 4-chlorophenyl phosphate + H2O -> 4-chlorophenol + diethyl phosphate; Brevundimonas diminuta, Homo sapiens [Aubert 2004, Khersonsky 2005]
- diethyl 4-chlorophenyl phosphate + H2O -> diethyl phosphate + 4-chlorophenol; Sphingobium sp. TCM1 [Bigley 2019]
- diethyl 4-chlorophenyl thiophosphate + H2O -> 4-chlorophenol + diethyl thiophosphate; Brevundimonas diminuta [Aubert 2004]
- diethyl 4-cyanophenyl phosphate + H2O -> diethyl phosphate + 4-hydroxybenzonitril; Sphingobium sp. TCM1 [Bigley 2019]
- diethyl 4-fluorophenyl phosphate + H2O -> diethyl phosphate + 4-fluorophenol; Sphingobium sp. TCM1 [Bigley 2019]
- diethyl 4-formylphenyl phosphate + H2O -> diethyl phosphate + 4-formylphenol; Sphingobium sp. TCM1 [Bigley 2019]
- diethyl 4-methoxyphenyl phosphate + H2O -> diethyl phosphate + 4-methoxyphenol; Sphingobium sp. TCM1 [Bigley 2019]
- diethyl 4-methylbenzylphosphonate + H2O -> ?; Brevundimonas diminuta [Reeves 2008]
- diethyl 4-nitrophenyl phosphate + H2O -> 4-nitrophenol + diethyl hydrogen phosphate (15.1% relative specific activity compared to methyl 1-methylethyl 4-nitrophenyl phosphate); Escherichia coli [Hsu 2008]
- diethyl 4-nitrophenyl phosphate + H2O -> 4-nitrophenol + diethyl hydrogen phosphate (i.e. paraoxon); Sulfolobus acidocaldarius, Sulfolobus acidocaldarius DSM 639 [Porzio 2007]
- diethyl 4-nitrophenyl phosphate + H2O -> 4-nitrophenol + diethyl hydrogen phosphate (low activity); Homo sapiens [Hsu 2008]
- diethyl 4-nitrophenyl phosphate + H2O -> 4-nitrophenol + diethyl phosphate; Brevundimonas diminuta, Homo sapiens [Aubert 2004, Yeung 2004, Kul 2017, Kahveci 2015, Cebi 2015]
- diethyl 4-nitrophenyl phosphate + H2O -> diethyl phosphate + 4-nitrophenol; Sphingobium sp. TCM1 [Bigley 2018, Bigley 2019]
- diethyl 4-nitrophenyl phosphate + H2O -> p-nitrophenol + diethyl phosphate; Homo sapiens [Korkmaz 2016]
- diethyl paraoxon + H2O -> ?; Homo sapiens, Oryctolagus cuniculus [Valiyaveettil 2011b]
- diethyl pentafluoro-phenyl phosphate + H2O -> diethyl phosphate + 2,3,4,5,6-pentafluorophenol (high activity); Sphingobium sp. TCM1 [Bigley 2019]
- diethyl phenyl phosphate + H2O -> diethyl phosphate + phenol; Sphingobium sp. TCM1 [Bigley 2019]
- diethyl-paraoxon + H2O -> diethyl phosphate + 4-nitrophenol; Saccharolobus solfataricus, Sulfolobus acidocaldarius [Del Giudice 2016, Restaino 2018]
- diethyl-paraoxon + H2O -> diethyl phosphate + 4-nitrophenol (both docking and molecular dynamics simulations suggest that the only way paraoxon can be accommodated in the PON1 active site is by pushing Y71 out of the active site, causing the active site loop to take on a partially open conformation); Oryctolagus cuniculus [Blaha-Nelson 2017]
- diethyl-parathion + H2O -> diethyl thiophosphate + 4-nitrophenol; Saccharolobus solfataricus, Sulfolobus acidocaldarius [Del Giudice 2016, Restaino 2018]
- diethylumbelliferyl phosphate + H2O -> diethylumbelliferol + phosphate; Lucilia cuprina [Mabbitt 2016]
- diisopropyl fluorophosphate + H2O -> ?; Brevundimonas diminuta, Homo sapiens, Oryctolagus cuniculus [Briseno-Roa 2006, Blum 2008, Valiyaveettil 2010]
- diisopropyl fluorophosphate + H2O -> ? (high concentration of purified human serum paraoxonase 1 (about 0.075 mg) is required to hydrolyze 0.002 mM diisopropyl fluorophosphates); Homo sapiens [Valiyaveettil 2011b]
- diisopropyl fluorophosphate + H2O -> ? (high concentration of purified rabbit serum paraoxonase 1 (about 0.025 mg) is required to hydrolyze 0.002 mM diisopropyl fluorophosphates); Oryctolagus cuniculus [Valiyaveettil 2011b]
- diisopropyl fluorophosphate + H2O -> diisopropyl phosphate + fluoride (reaction of EC 3.1.8.2); Homo sapiens [Aggarwal 2016]
- diisopropyl fluorophosphate + H2O -> diisopropyl phosphate + fluoride (reaction of EC 3.1.8.2, highly toxic structural analogue of G-class type of nerve agents); Homo sapiens [Tripathy 2017]
- diisopropyl fluorophosphate + H2O -> isopropanol + ?; Homo sapiens [Bajaj 2013]
- diisopropylfluorophosphate + H2O -> ?; Homo sapiens [Tripathy 2017]
- diisopropylfluorophosphate + H2O -> diisopropyl phosphate + HF; Flavobacterium sp., Rattus norvegicus, Brevundimonas diminuta [Dave 1993, Little 1989, Dumas 1990]
- dimefox + H2O -> ?; Brevundimonas diminuta [Briseno-Roa 2006]
- dimethoate + H2O -> ?; Agrobacterium tumefaciens [Jackson 2005]
- dimethoate + H2O -> ? (0.2 mM, 14% degradation over 24 h by whole cells); Rhodococcus erythropolis, Rhodococcus erythropolis AC-1514D [Sirotkina 2014]
- dimethoate + H2O -> ? (0.2 mM, 16% degradation over 24 h by whole cells); Rhodococcus ruber, Rhodococcus ruber AC-1513D [Sirotkina 2014]
- dimethyl 2-oxo-4-(trifluoromethyl)-2H-chromen-7-yl phosphate + H2O -> dimethyl phosphate + 7-hydroxy-4-(trifluoromethyl)-2H-1-benzopyran-2-one; Homo sapiens [Blum 2008]
- dimethyl 4-methyl-2-oxo-2H-chromen-7-yl phosphate + H2O -> ?; Homo sapiens [Blum 2008]
- dimethyl 4-nitrophenyl phosphate + H2O -> 4-nitrophenol + dimethyl hydrogen phosphate (13.3% relative specific activity compared to methyl 1-methylethyl 4-nitrophenyl phosphate); Escherichia coli [Hsu 2008]
- dimethyl 4-nitrophenyl phosphate + H2O -> dimethyl phosphate + 4-nitrophenol; Sphingobium sp. TCM1 [Bigley 2018]
- dimethyl paraoxon + H2O -> ?; Homo sapiens, Oryctolagus cuniculus [Valiyaveettil 2011b]
- dimethyl-paraoxon + H2O -> dimethyl phosphate + 4-nitrophenol; Saccharolobus solfataricus, Sulfolobus acidocaldarius, Streptomyces griseus, Streptomyces phaeochromogenes, Nocardia asteroides, Pseudarthrobacter oxydans, Brevundimonas diminuta, Rhodococcus corynebacterioides, Streptomyces phaeochromogenes CCRC 10811, Pseudarthrobacter oxydans ATCC 14358, Pseudarthrobacter oxydans ATCC 14359, Nocardia asteroides ATCC 19296, Rhodococcus corynebacterioides ATCC 14898, Streptomyces griseus ATCC 39116, Oryctolagus cuniculus [Del Giudice 2016, Restaino 2018, Santillan 2016a, Santillan 2016b, Zhang 2018b]
- dimethyl-parathion + H2O -> dimethyl thiophosphate + 4-nitrophenol; Saccharolobus solfataricus, Sulfolobus acidocaldarius [Del Giudice 2016, Restaino 2018]
- ethyl 1-methylethyl 4-nitrophenyl phosphate + H2O -> 4-nitrophenol + ethyl 1-methylethyl hydrogen phosphate (18.8% relative specific activity compared to methyl 1-methylethyl 4-nitrophenyl phosphate); Escherichia coli [Hsu 2008]
- ethyl 1-methylethyl 4-nitrophenyl phosphate + H2O -> 4-nitrophenol + ethyl 1-methylethyl hydrogen phosphate (low activity); Homo sapiens [Hsu 2008]
- ethyl 2-oxo-4-(trifluoromethyl)-2H-chromen-7-yl methylphosphonate + H2O -> ethyl methylphosphonate + 7-hydroxy-4-(trifluoromethyl)-2H-1-benzopyran-2-one; Homo sapiens [Blum 2008]
- ethyl 4-methyl-2-oxo-2H-chromen-7-yl methylphosphonate + H2O -> ethyl methylphosphonate + 7-hydroxy-4-methyl-2H-1-benzopyran-2-one; Homo sapiens [Blum 2008]
- ethyl 4-nitrophenyl (1-methylpropyl)phosphonate + H2O -> 4-nitrophenol + ethyl hydrogen (1-methylpropyl)phosphonate; Homo sapiens [Hsu 2008]
- ethyl 4-nitrophenyl (1-methylpropyl)phosphonate + H2O -> 4-nitrophenol + ethyl hydrogen (1-methylpropyl)phosphonate (14.7% relative specific activity compared to methyl 1-methylethyl 4-nitrophenyl phosphate); Escherichia coli [Hsu 2008]
- ethyl 4-nitrophenyl methylphosphonate + H2O -> 4-nitrophenol + ethyl hydrogen methylphosphonate (29.8% relative specific activity compared to methyl 1-methylethyl 4-nitrophenyl phosphate); Escherichia coli [Hsu 2008]
- ethyl 4-nitrophenyl methylphosphonate + H2O -> 4-nitrophenol + ethyl hydrogen methylphosphonate (low activity); Homo sapiens [Hsu 2008]
- ethyl 4-nitrophenyl methylphosphonate + H2O -> ethyl hydrogen methylphosphonate + 4-nitrophenol (wild-type, 50% of the activity with propyl 4-nitrophenyl methylphosphonate); Escherichia coli [Huang 2006]
- ethyl acetate + H2O -> ?; Homo sapiens [Khersonsky 2005]
- ethyl dimethylphosphoramidocyanidate + H2O -> ? (i.e. tabun); Brevundimonas diminuta, Saccharolobus solfataricus [Goldsmith 2016, Del Giudice 2016]
- ethyl paraoxon + H2O -> 4-nitrophenol + diethyl phosphate; Geobacillus stearothermophilus, Geobacillus stearothermophilus 10, Homo sapiens [Hawwa 2009, Tripathy 2017]
- ethyl paraoxon + H2O -> ?; Sulfolobus islandicus, Saccharolobus solfataricus [Hiblot 2012a, Remy 2016]
- ethyl parathion + H2O -> ?; Pimelobacter simplex [Mulbry 2000]
- ethyl phenyl parathion -> ?; Pimelobacter simplex [Mulbry 2000]
- ethyl-paraoxon + H2O -> ? (the enzyme is a poor phosphotriesterase); Vulcanisaeta moutnovskia [Hiblot 2015]
- fenitrothion + H2O -> ?; Stenotrophomonas sp. YC-1 [Zuo 2015]
- fenitrothion + H2O -> O,O-diethylphosphorothioate + 3-methyl-4-nitrophenol; Saccharolobus solfataricus [Jacquet 2017]
- fenitroxon + H2O -> ?; Homo sapiens [Mackness 1991]
- fensulfothion + H2O -> ?; Vulcanisaeta moutnovskia [Kallnik 2014]
- fensulfothion + H2O -> O,O-diethylphosphorothioate + 4-(methylsulfinyl)phenol (some enzyme mutants are also capable of degrading fensulfothion, which is reported to be an inhibitor for the wild-type enzyme, as well as others that are not substrates of the starting template or previously reported W263 mutants); Saccharolobus solfataricus [Jacquet 2017]
- isopropyl methylphosphonofluoridate + H2O -> propan-2-yl methylphosphonate + HF; Brevundimonas diminuta [Dumas 1990]
- malathion + H2O -> ?; Flavobacterium sp., Brevundimonas diminuta, Saccharolobus solfataricus, Saccharolobus solfataricus P2 [Efremenko 2001, Hiblot 2012b]
- malathion + H2O -> O,O-diethyl phosphorothioate + diethyl 2-mercaptosuccinate; Purpureocillium lilacinum, Flavobacterium sp., Sulfolobus islandicus [Liu 2004, Schofield 2010, Hiblot 2012a]
- malathion + H2O -> O,O-diethyl phosphorothioate + diethyl 2-mercaptosuccinate (0.2 mM, 89% degradation over 24 h by whole cells); Rhodococcus erythropolis, Rhodococcus erythropolis AC-1514D [Sirotkina 2014]
- malathion + H2O -> O,O-diethyl phosphorothioate + diethyl 2-mercaptosuccinate (0.2 mM, 95% degradation over 24 h by whole cells); Rhodococcus ruber, Rhodococcus ruber AC-1513D [Sirotkina 2014]
- malathion + H2O -> O,O-diethylphosphorothioate + diethyl 2-mercaptosuccinate (low activity); Saccharolobus solfataricus [Jacquet 2017]
- methyl 1-methylethyl 4-nitrophenyl phosphate + H2O -> 4-nitrophenol + methyl 1-methylethyl hydrogen phosphate (100% activity); Escherichia coli [Hsu 2008]
- methyl 4-[(diethoxyphosphoryl)oxy]benzoate + H2O -> dibutyl phosphate + ?; Sphingobium sp. TCM1 [Bigley 2019]
- methyl 4-nitrophenyl methylphosphonate + H2O -> methyl hydrogen methylphosphonate + 4-nitrophenol (wild-type, 733% of the activity with propyl 4-nitrophenyl methylphosphonate); Escherichia coli [Huang 2006]
- methyl 4-nitrophenyl phenyl (R)-phosphate + H2O -> methyl phenyl (R)-phosphate + 4-nitrophenol; Sphingobium sp. TCM1 [Bigley 2018]
- methyl 4-nitrophenyl phenyl (S)-phosphate + H2O -> methyl phenyl (S)-phosphate + 4-nitrophenol; Sphingobium sp. TCM1 [Bigley 2018]
- methyl 4-nitrophenyl propan-2-yl (R)-phosphate + H2O -> methyl propan-2-yl (R)-phosphate + 4-nitrophenol; Sphingobium sp. TCM1 [Bigley 2018]
- methyl 4-nitrophenyl propan-2-yl (S)-phosphate + H2O -> methyl propan-2-yl (S)-phosphate + 4-nitrophenol; Sphingobium sp. TCM1 [Bigley 2018]
- methyl bis(4-nitrophenyl) phosphate + H2O -> methyl phosphate + 2 4-nitrophenol; Sphingobium sp. TCM1 [Bigley 2018]
- methyl chlorpyrifos oxon + H2O -> ?; Agrobacterium tumefaciens [Jackson 2005]
- methyl chlorpyrifos thion + H2O -> ?; Agrobacterium tumefaciens [Jackson 2005]
- methyl paraoxon + H2O -> 4-nitrophenol + dimethyl phosphate; Homo sapiens, Brevundimonas diminuta, Agrobacterium tumefaciens, Saccharolobus solfataricus, Geobacillus stearothermophilus, Geobacillus stearothermophilus 10, Sulfolobus acidocaldarius, Sulfolobus acidocaldarius DSM 639, Sulfolobus islandicus, Saccharolobus solfataricus P2, Vulcanisaeta moutnovskia [Briseno-Roa 2006, Jackson 2005, Park 2008, Hawwa 2009, Porzio 2007, Hiblot 2012a, Hiblot 2012b, Kallnik 2014]
- methyl paraoxon + H2O -> 4-nitrophenol + dimethyl phosphate (O,O-dimethyl O-4-nitrophenyl phosphate); Sulfolobus acidocaldarius [Porzio 2013]
- methyl paraoxon + H2O -> 4-nitrophenol + dimethyl phosphate (weak activity); Mus musculus [Huang 1994]
- methyl paraoxon + H2O -> 4-nitrophenol + dimethylphosphate; Sulfolobus acidocaldarius [Bzdrenga 2014]
- methyl paraoxon + H2O -> 4-nitrophenol + dimethylphosphate (the enzyme from Sulfolobus solfataricus has a low paraoxonase activity); Saccharolobus solfataricus, Saccharolobus solfataricus MT-4 / DSM 5833 [Merone 2005]
- methyl paraoxon + H2O -> 4-nitrophenol + dimethylphosphate (the enzyme reaction also produces two protons, which lower the pH and establish a steady pH gradient); Homo sapiens [Walker 2007]
- methyl paraoxon + H2O -> ?; Platynota idaeusalis [Devorshak 2001]
- methyl parathion + H2O -> 4-nitrophenol + dimethyl thiophosphate; Escherichia coli K-12, Escherichia coli K-12 XL1-Blue, Pseudomonas putida, Pseudomonas putida JS444, Purpureocillium lilacinum, Purpureocillium lilacinum BP303, Brevundimonas diminuta, Agrobacterium tumefaciens, Plesiomonas sp., Plesiomonas sp. M6, Sulfolobus acidocaldarius, Sulfolobus acidocaldarius DSM 639, Sulfolobus islandicus, Saccharolobus solfataricus, Saccharolobus solfataricus P2 [Cho 2004, Lei 2005, Liu 2004, Briseno-Roa 2006, Jackson 2005, Cho 2006, Fu 2004, Porzio 2007, Hiblot 2012a, Hiblot 2012b]
- methyl parathion + H2O -> ?; Flavobacterium sp., Brevundimonas diminuta, Flavobacterium sp. ATCC 27 551, Stenotrophomonas sp. YC-1 [Efremenko 2001, Lu 2010, Zuo 2015]
- methyl parathion + H2O -> dimethyl thiophosphate + 4-nitrophenol; Escherichia coli, Brevundimonas diminuta, Brevundimonas diminuta VKM B-1297, Homo sapiens, Pseudomonas oleovorans, Pseudomonas oleovorans C2-1, Vulcanisaeta moutnovskia [Cho 2006, Votchitseva 2006a, Forrest 2006, Chu 2006, Kallnik 2014]
- methyl parathion + H2O -> dimethyl thiophosphate + 4-nitrophenol (i.e. O,O-dimethyl O-4-nitrophenyl phosphorothioate); Agrobacterium tumefaciens [Jackson 2006, Jackson 2008]
- methylphosphonic acid + H2O -> ? (i.e. MPA, according to the C-P lyase pathway, methylphosphonic acid decomposition by the enzyme is expected to yield methane as a product. But no methane is detected during the reaction process. Methanol cannot be detected either during the MPA decomposition reaction, as well as formaldehyde, but formic acid is identified in the reaction mixture); Homo sapiens [Lyagin 2016]

Enzyme: EC 3.1.8.1: aryldialkylphosphatase.

References:
[Mackness 1988] Mackness, M.I.; Walker, C.H. Multiple forms of sheep serum A-esterase activity associated with the high-density lipoprotein (1988), Biochem. J., 250, 539-545.
[Huang 1994] Huang, Y.S.; Woods, L.; Sultatos, L.G. Solubilization and purification of A-esterase from mouse hepatic microsomes (1994), Biochem. Pharmacol., 48, 1273-1280.
[Dave 1993] Dave, K.I.; Miller, C.E.; Wild, J.R. Characterization of organophosphorus hydrolases and the genetic manipulation of the phosphotriesterase from Pseudomonas diminuta (1993), Chem. Biol. Interact., 87, 55-68.
[Mackness 1991] Mackness, M.I.; Arrol, S.; Durrington, P.N. Substrate specificity of human serum paraoxonase (1991), Biochem. Soc. Trans., 19, 304S.
[Little 1989] Little, J.S.; Broomfield, C.A.; Fox-Talbot, M.K.; Boucher, L.J.; MacIver, B.; Lenz, D.E. Partial characterization of an enzyme that hydrolyzes sarin, soman, tabun, and diisopropyl phosphorofluoridate (DFP) (1989), Biochem. Pharmacol., 38, 23-29.
[Dumas 1990] Dumas, D.P.; Durst, H.D.; Landis, W.G.; Raushel, F.M.; Wild, J.R. Inactivation of organophosphorus nerve agents by the phosphotriesterase from Pseudomonas diminuta (1990), Arch. Biochem. Biophys., 277, 155-159.
[Efremenko 2001] Efremenko, E.N.; Sergeeva, V.S. Organophosphate hydrolase - an enzyme catalyzing degradation of phosphorus-containing toxins and pesticides (2001), Russ. Chem. Bull. (Translation of Izvestiya Akademii Nauk, Seriya Khimicheskaya), 50, 1826-1832.
[La Du 2001] La Du, B.N.; Billecke, S.; Hsu, C.; Haley, R.W.; Broomfield, C.A. Serum paraoxonase (PON1) isozymes: the quantitative analysis of isozymes affecting individual sensitivity to environmental chemicals (2001), Drug Metab. Dispos., 29, 566-569.
[Devorshak 2001] Devorshak, C.; Roe, R.M. Purification and characterization of a phosphoric triester hydrolase from the tufted apple bud moth, Platynota idaeusalis (Walker) (2001), J. Biochem. Mol. Toxicol., 15, 55-65.
[Mulbry 2000] Mulbry, W. Characterization of a novel organophosphorus hydrolase from Nocardiodes simplex NRRL B-24074 (2000), Microbiol. Res., 154, 285-288.
[Cho 2004] Cho, C.M.; Mulchandani, A.; Chen, W. Altering the substrate specificity of organophosphorus hydrolase for enhanced hydrolysis of chlorpyrifos (2004), Appl. Environ. Microbiol., 70, 4681-4685.
[Aubert 2004] Aubert, S.D.; Li, Y.; Raushel, F.M. Mechanism for the hydrolysis of organophosphates by the bacterial phosphotriesterase (2004), Biochemistry, 43, 5707-5715.
[Khersonsky 2005] Khersonsky, O.; Tawfik, D.S. Structure-reactivity studies of serum paraoxonase PON1 suggest that its native activity is lactonase (2005), Biochemistry, 44, 6371-6382.
[Yeung 2004] Yeung, D.T.; Josse, D.; Nicholson, J.D.; Khanal, A.; McAndrew, C.W.; Bahnson, B.J.; Lenz, D.E.; Cerasoli, D.M. Structure/function analyses of human serum paraoxonase (HuPON1) mutants designed from a DFPase-like homology model (2004), Biochim. Biophys. Acta, 1702, 67-77.
[Lei 2005] Lei, Y.; Mulchandani, A.; Chen, W. Improved degradation of organophosphorus nerve agents and p-nitrophenol by Pseudomonas putida JS444 with surface-expressed organophosphorus hydrolase (2005), Biotechnol. Prog., 21, 678-681.
[Costa 2005a] Costa, L.G.; Cole, T.B.; Vitalone, A.; Furlong, C.E. Measurement of paraoxonase (PON1) status as a potential biomarker of susceptibility to organophosphate toxicity (2005), Clin. Chim. Acta, 352, 37-47.
[Liu 2004] Liu, Y.H.; Liu, Y.; Chen, Z.S.; Lian, J.; Huang, X.; Chung, Y.C. Purification and characterization of a novel organophosphorus pesticide hydrolase from Penicillium lilacinum BP303 (2004), Enzyme Microb. Technol., 34, 297-303.
[Draganov 2005] Draganov, D.I.; Teiber, J.F.; Speelman, A.; Osawa, Y.; Sunahara, R.; La Du, B.N. Human paraoxonases (PON1, PON2, and PON3) are lactonases with overlapping and distinct substrate specificities (2005), J. Lipid Res., 46, 1239-1247.
[Briseno-Roa 2006] Briseno-Roa, L.; Hill, J.; Notman, S.; Sellers, D.; Smith, A.P.; Timperley, C.M.; Wetherell, J.; Williams, N.H.; Williams, G.R.; Fersht, A.R.; Griffiths, A.D. Analogues with fluorescent leaving groups for screening and selection of enzymes that efficiently hydrolyze organophosphorus nerve agents (2006), J. Med. Chem., 49, 246-255.
[Jackson 2005] Jackson, C.J.; Liu, J.W.; Coote, M.L.; Ollis, D.L. The effects of substrate orientation on the mechanism of a phosphotriesterase (2005), Org. Biomol. Chem., 3, 4343-4350.
[Cho 2006] Cho, C.M.H.; Mulchandani, A.; Chen, W. Functional analysis of organophosphorus hydrolase variants with high degradation activity towards organophosphate pesticides (2006), Protein Eng. Des. Sel., 19, 99-105.
[Fu 2004] Fu, G.; Cui, Z.; Huang, T.; Li, S. Expression, purification, and characterization of a novel methyl parathion hydrolase (2004), Protein Expr. Purif., 36, 170-176.
[Walker 2007] Walker, J.P.; Kimble, K.W.; Asher, S.A. Photonic crystal sensor for organophosphate nerve agents utilizing the organophosphorus hydrolase enzyme (2007), Anal. Bioanal. Chem., 389, 2115-2124.
[Jackson 2006] Jackson, C.J.; Carr, P.D.; Kim, H.K.; Liu, J.W.; Herrald, P.; Mitic, N.; Schenk, G.; Smith, C.A.; Ollis, D.L. Anomalous scattering analysis of Agrobacterium radiobacter phosphotriesterase: the prominent role of iron in the heterobinuclear active site (2006), Biochem. J., 397, 501-508.
[Votchitseva 2006a] Votchitseva, Y.A.; Efremenko, E.N.; Aliev, T.K.; Varfolomeyev, S.D. Properties of hexahistidine-tagged organophosphate hydrolase (2006), Biochemistry (Moscow), 71, 167-172.
[Forrest 2006] Forrest, S.R.; Elmore, B.B.; Palmer, J.D. Activity and lifetime of organophosphorous hydrolase (OPH) immobilized using layer-by-layer nano self-assembly on silicon microchannels (2006), Catal. Today, 120, 30-34.
[Merone 2005] Merone, L.; Mandrich, L.; Rossi, M.; Manco, G. A thermostable phosphotriesterase from the archaeon Sulfolobus solfataricus: cloning, overexpression and properties (2005), Extremophiles, 9, 297-305.
[Jackson 2008] Jackson, C.J.; Foo, J.L.; Kim, H.K.; Carr, P.D.; Liu, J.W.; Salem, G.; Ollis, D.L. In crystallo capture of a Michaelis complex and product-binding modes of a bacterial phosphotriesterase (2008), J. Mol. Biol., 375, 1189-1196.
[Park 2006] Park, C.H.; Nguyen, S.D.; Kim, M.R.; Jeong, T.S.; Sok, D.E. Differential effect of lysophospholipids on activities of human plasma paraoxonase1, either soluble or lipid-bound (2006), Lipids, 41, 371-380.
[Chu 2006] Chu, X.Y.; Wu, N.F.; Deng, M.J.; Tian, J.; Yao, B.; Fan, Y.L. Expression of organophosphorus hydrolase OPHC2 in Pichia pastoris: purification and characterization (2006), Protein Expr. Purif., 49, 9-14.
[Huang 2006] Huang, L.F.; Su, B.; Jao, S.C.; Liu, K.T.; Li, W.S. Aminopeptidase P mediated detoxification of organophosphonate analogues of sarin: mechanistic and stereochemical study at the phosphorus atom of the substrate (2006), Chembiochem, 7, 506-514.
[Blum 2008] Blum, M.M.; Timperley, C.M.; Williams, G.R.; Thiermann, H.; Worek, F. Inhibitory potency against human acetylcholinesterase and enzymatic hydrolysis of fluorogenic nerve agent mimics by human paraoxonase 1 and squid diisopropyl fluorophosphatase (2008), Biochemistry, 47, 5216-5224.
[Kotur-Stevuljevic 2008] Kotur-Stevuljevic, J.; Spasic, S.; Jelic-Ivanovic, Z.; Spasojevic-Kalimanovska, V.; Stefanovic, A.; Vujovic, A.; Memon, L.; Kalimanovska-Ostric, D. PON1 status is influenced by oxidative stress and inflammation in coronary heart disease patients (2008), Clin. Biochem., 41, 1067-1073.
[Garces 2008] Garces, C.; Lopez-Simon, L.; Rubio, R.; Benavente, M.; Cano, B.; Ortega, H.; de Oya, M. High-density lipoprotein cholesterol and paraoxonase 1 (PON1) genetics and serum PON1 activity in prepubertal children in Spain (2008), Clin. Chem. Lab. Med., 46, 809-813.
[van den Berg 2008] van den Berg, S.W.; Jansen, E.H.; Kruijshoop, M.; Beekhof, P.K.; Blaak, E.; van der Kallen, C.J.; van Greevenbroek, M.M.; Feskens, E.J. Paraoxonase 1 phenotype distribution and activity differs in subjects with newly diagnosed Type 2 diabetes (the CODAM Study) (2008), Diabet. Med., 25, 186-193.
[Park 2008] Park, Y.J.; Yoon, S.J.; Lee, H.B. A novel thermostable arylesterase from the archaeon Sulfolobus solfataricus P1: purification, characterization, and expression (2008), J. Bacteriol., 190, 8086-8095.
[Wills 2008] Wills, A.M.; Landers, J.E.; Zhang, H.; Richter, R.J.; Caraganis, A.J.; Cudkowicz, M.E.; Furlong, C.E.; Brown, R.H. Paraoxonase 1 (PON1) organophosphate hydrolysis is not reduced in ALS (2008), Neurology, 70, 929-934.
[Stevens 2008] Stevens, R.C.; Suzuki, S.M.; Cole, T.B.; Park, S.S.; Richter, R.J.; Furlong, C.E. Engineered recombinant human paraoxonase 1 (rHuPON1) purified from Escherichia coli protects against organophosphate poisoning (2008), Proc. Natl. Acad. Sci. USA, 105, 12780-12784.
[Reeves 2008] Reeves, T.E.; Wales, M.E.; Grimsley, J.K.; Li, P.; Cerasoli, D.M.; Wild, J.R. Balancing the stability and the catalytic specificities of OP hydrolases with enhanced V-agent activities (2008), Protein Eng. Des. Sel., 21, 405-412.
[Richter 2009] Richter, R.J.; Jarvik, G.P.; Furlong, C.E. Paraoxonase 1 (PON1) status and substrate hydrolysis (2009), Toxicol. Appl. Pharmacol., 235, 1-9.
[Hsu 2008] Hsu, Y.T.; Su, C.Y.; Du, H.C.; Jao, S.C.; Li, W.S. Evaluation of organophosphorus chemicals-degrading enzymes: a comparison of Escherichia coli and human cytosolic aminopeptidase P (2008), Chem. Biodivers., 5, 1401-1411.
[Hawwa 2009] Hawwa, R.; Aikens, J.; Turner, R.J.; Santarsiero, B.D.; Mesecar, A.D. Structural basis for thermostability revealed through the identification and characterization of a highly thermostable phosphotriesterase-like lactonase from Geobacillus stearothermophilus (2009), Arch. Biochem. Biophys., 488, 109-120.
[Cole 2010] Cole, T.B.; Jansen, K.; Park, S.; Li, W.F.; Furlong, C.E.; Costa, L.G. The toxicity of mixtures of specific organophosphate compounds is modulated by paraoxonase 1 status (2010), Adv. Exp. Med. Biol., 660, 47-60.
[Valiyaveettil 2010] Valiyaveettil, M.; Alamneh, Y.; Biggemann, L.; Soojhawon, I.; Doctor, B.P.; Nambiar, M.P. Efficient hydrolysis of the chemical warfare nerve agent tabun by recombinant and purified human and rabbit serum paraoxonase 1 (2010), Biochem. Biophys. Res. Commun., 403, 97-102.
[Schofield 2010] Schofield, D.A.; Dinovo, A.A. Generation of a mutagenized organophosphorus hydrolase for the biodegradation of the organophosphate pesticides malathion and demeton-S (2010), J. Appl. Microbiol., 109, 548-557.
[Lu 2010] Lu, H.; Wheeldon, I.; Banta, S. Catalytic biomaterials: Engineering organophosphate hydrolase to form self-assembling enzymatic hydrogels (2010), Protein Eng. Des. Sel., 23, 559-566.
[Valiyaveettil 2011b] Valiyaveettil, M.; Alamneh, Y.; Biggemann, L.; Soojhawon, I.; Farag, H.A.; Agrawal, P.; Doctor, B.P.; Nambiar, M.P. In vitro efficacy of paraoxonase 1 from multiple sources against various organophosphates (2011), Toxicol. In Vitro, 25, 905-913.
[Porzio 2007] Porzio, E.; Merone, L.; Mandrich, L.; Rossi, M.; Manco, G. A new phosphotriesterase from Sulfolobus acidocaldarius and its comparison with the homologue from Sulfolobus solfataricus (2007), Biochimie, 89, 625-636.
[Porzio 2013] Porzio, E.; Di, Gennaro, S.; Palma, A.; Manco, G. Mn2+ modulates the kinetic properties of an archaeal member of the PLL family (2013), Chem. Biol. Interact., 203, 251-256.
[Hiblot 2012a] Hiblot, J.; Gotthard, G.; Chabriere, E.; Elias, M. Structural and enzymatic characterization of the lactonase SisLac from Sulfolobus islandicus (2012), PLoS One, 7, e47028.
[Hiblot 2012b] Hiblot, J.; Gotthard, G.; Chabriere, E.; Elias, M. Characterisation of the organophosphate hydrolase catalytic activity of SsoPox (2012), Sci. Rep., 2, 779.
[Sirotkina 2014] Sirotkina, M.; Efremenko, E.N. Rhodococcus lactonase with organophosphate hydrolase (OPH) activity and His6-tagged OPH with lactonase activity: evolutionary proximity of the enzymes and new possibilities in their application (2014), Appl. Microbiol. Biotechnol., 98, 2647-2656.
[Jeong 2014] Jeong, Y.S.; Choi, J.M.; Kyeong, H.H.; Choi, J.Y.; Kim, E.J.; Kim, H.S. Rational design of organophosphorus hydrolase with high catalytic efficiency for detoxifying a V-type nerve agent (2014), Biochem. Biophys. Res. Commun., 449, 263-267.
[Bzdrenga 2014] Bzdrenga, J.; Hiblot, J.; Gotthard, G.; Champion, C.; Elias, M.; Chabriere, E. SacPox from the thermoacidophilic crenarchaeon Sulfolobus acidocaldarius is a proficient lactonase (2014), BMC Res. Notes, 7, 333.
[Kallnik 2014] Kallnik, V.; Bunescu, A.; Sayer, C.; Bräsen, C.; Wohlgemuth, R.; Littlechild, J.; Siebers, B. Characterization of a phosphotriesterase-like lactonase from the hyperthermoacidophilic crenarchaeon Vulcanisaeta moutnovskia (2014), J. Biotechnol., 190, 11-17.
[Bajaj 2013] Bajaj, P.; Tripathy, R.K.; Aggarwal, G.; Pande, A.H. Characterization of human paraoxonase 1 variants suggest that His residues at 115 and 134 positions are not always needed for the lactonase/arylesterase activities of the enzyme (2013), Protein Sci., 22, 1799-1807.
[Hiblot 2015] Hiblot, J.; Bzdrenga, J.; Champion, C.; Chabriere, E.; Elias, M. Crystal structure of VmoLac, a tentative quorum quenching lactonase from the extremophilic crenarchaeon Vulcanisaeta moutnovskia (2015), Sci. Rep., 5, 8372.
[Jackson 2014] Jackson, C.J.; Carville, A.; Ward, J.; Mansfield, K.; Ollis, D.L.; Khurana, T.; Bird, S.B. Use of OpdA, an organophosphorus (OP) hydrolase, prevents lethality in an African green monkey model of acute OP poisoning (2014), Toxicology, 317, 1-5.
[Tripathy 2017] Tripathy, R.K.; Aggarwal, G.; Bajaj, P.; Kathuria, D.; Bharatam, P.V.; Pande, A.H. Towards understanding the catalytic mechanism of human paraoxonase 1 experimental and in silico mutagenesis studies (2017), Appl. Biochem. Biotechnol., 182, 1642-1662 .
[Lyagin 2016] Lyagin, I.V.; Andrianova, M.S.; Efremenko, E.N. Extensive hydrolysis of phosphonates as unexpected behaviour of the known His6-organophosphorus hydrolase (2016), Appl. Microbiol. Biotechnol., 100, 5829-5838 .
[Goldsmith 2016] Goldsmith, M.; Eckstein, S.; Ashani, Y.; Greisen, P.; Leader, H.; Sussman, J.L.; Aggarwal, N.; Ovchinnikov, S.; Tawfik, D.S.; Baker, D.; Thiermann, H.; Worek, F. Catalytic efficiencies of directly evolved phosphotriesterase variants with structurally different organophosphorus compounds in vitro (2016), Arch. Toxicol., 90, 2711-2724 .
[Kul 2017] Kul, A.; Uzkeser, H.; Ozturk, N. Paraoxonase and arylesterase levels in Behcets disease and their relations with the disease activity (2017), Biochem. Genet., 55, 335-344 .
[Mabbitt 2016] Mabbitt, P.D.; Correy, G.J.; Meirelles, T.; Fraser, N.J.; Coote, M.L.; Jackson, C.J. Conformational disorganization within the active site of a recently evolved organophosphate hydrolase limits its catalytic efficiency (2016), Biochemistry, 55, 1408-1417 .
[Bigley 2018] Bigley, A.N.; Narindoshvili, T.; Xiang, D.F.; Raushel, F.M. Multiple reaction products from the hydrolysis of chiral and prochiral organophosphate substrates by the phosphotriesterase from Sphingobium sp. TCM1 (2018), Biochemistry, 57, 1842-1846 .
[Bigley 2019] Bigley, A.N.; Xiang, D.F.; Narindoshvili, T.; Burgert, C.W.; Hengge, A.C.; Raushel, F.M. Transition State Analysis of the Reaction Catalyzed by the Phosphotriesterase from Sphingobium sp. TCM1 (2019), Biochemistry, 58, 1246-1259 .
[Zuo 2015] Zuo, Z.; Gong, T.; Che, Y.; Liu, R.; Xu, P.; Jiang, H.; Qiao, C.; Song, C.; Yang, C. Engineering Pseudomonas putida KT2440 for simultaneous degradation of organophosphates and pyrethroids and its application in bioremediation of soil (2015), Biodegradation, 26, 223-233 .
[Del Giudice 2016] Del Giudice, I.; Coppolecchia, R.; Merone, L.; Porzio, E.; Carusone, T.M.; Mandrich, L.; Worek, F.; Manco, G. An efficient thermostable organophosphate hydrolase and its application in pesticide decontamination (2016), Biotechnol. Bioeng., 113, 724-734 .
[Restaino 2018] Restaino, O.F.; Borzacchiello, M.G.; Scognamiglio, I.; Fedele, L.; Alfano, A.; Porzio, E.; Manco, G.; De Rosa, M.; Schiraldi, C. High yield production and purification of two recombinant thermostable phosphotriesterase-like lactonases from Sulfolobus acidocaldarius and Sulfolobus solfataricus useful as bioremediation tools and bioscavengers (2018), BMC Biotechnol., 18, 18 .
[Kahveci 2015] Kahveci, H.; Laloglu, F.; Kilic, O.; Ciftel, M.; Yildirim, A.; Orbak, Z.; Ertekin, V.; Laloglu, E. Serum paraoxonase and arylesterase values as antioxidants in healthy premature infants at fasting and posprandial times (2015), Eur. Rev. Med. Pharmacol. Sci., 19, 1761-1765 .
[Cebi 2015] Cebi, A.; Akgun, E.; Esen, R.; Demir, H.; Cifci, A. The activities of serum paraoxonase and arylesterase and lipid profile in acute myeloid leukemia preliminary results (2015), Eur. Rev. Med. Pharmacol. Sci., 19, 4590-4594 .
[Santillan 2016a] Santillan, J.Y.; Dettorre, L.A.; Lewkowicz, E.S.; Iribarren, A.M. New and highly active microbial phosphotriesterase sources (2016), FEMS Microbiol. Lett., 363, fnw276.
[Blaha-Nelson 2017] Blaha-Nelson, D.; Krueger, D.M.; Szeler, K.; Ben-David, M.; Kamerlin, S.C. Active site hydrophobicity and the convergent evolution of paraoxonase activity in structurally divergent enzymes the case of serum paraoxonase 1 (2017), J. Am. Chem. Soc., 139, 1155-1167 .
[Aggarwal 2016] Aggarwal, G.; Prajapati, R.; Tripathy, R.K.; Bajaj, P.; Iyengar, A.R.; Sangamwar, A.T.; Pande, A.H. Toward understanding the catalytic mechanism of human paraoxonase 1 site-specific mutagenesis at position 192 (2016), PLoS ONE, 11, e0147999 .
[Korkmaz 2016] Korkmaz, H.; Tabur, S.; Ozkaya, M.; Oguz, E.; Elboga, U.; Aksoy, N.; Akarsu, E. Paraoxonase and arylesterase levels in autoimmune thyroid diseases (2016), Redox Rep., 21, 227-231 .
[Remy 2016] Remy, B.; Plener, L.; Poirier, L.; Elias, M.; Daude, D.; Chabriere, E. Harnessing hyperthermostable lactonase from Sulfolobus solfataricus for biotechnological applications (2016), Sci. Rep., 6, 37780 .
[Jacquet 2017] Jacquet, P.; Hiblot, J.; Daude, D.; Bergonzi, C.; Gotthard, G.; Armstrong, N.; Chabriere, E.; Elias, M. Rational engineering of a native hyperthermostable lactonase into a broad spectrum phosphotriesterase (2017), Sci. Rep., 7, 16745 .
[Santillan 2016b] Santillan, J.Y.; Dettorre, L.A.; Lewkowicz, E.S.; Iribarren, A.M. New and highly active microbial phosphotriesterase sources (2016), FEMS Microbiol. Lett., 363, fnw276 .
[Zhang 2018b] Zhang, H.; Yang, L.; Ma, Y.Y.; Zhu, C.; Lin, S.; Liao, R.Z. Theoretical studies on catalysis mechanisms of serum paraoxonase 1 and phosphotriesterase diisopropyl fluorophosphatase suggest the alteration of substrate preference from paraoxonase to DFP (2018), Molecules, 23, E1660 .